SB promotes G1/S transition in the cell cycle in cells through the mitochondrial fission dynamic pathway mediated by Drp1 in vitro
Silibinin Promotes Cell Proliferation Through Facilitating G1/S Transitions by Activating Drp1-Mediated Mitochondrial Fission in Cells. Yanting You, et al. Cell Transplant. 2020 Jan-Dec;29:0963689720950213. PMC7563805, F8

SB promotes G1/S transition in the cell cycle in cells through the mitochondrial fission dynamic pathway mediated by Drp1 in vitro. SB increased the expression of Drp1 in human AC16 cardiomyocytes, LO2 hepatocytes, and human proximal tubular epithelial HK2 cells, which lead to mitochondrial excessive fission and cell proliferation, thereby promotes G1/S transition in the cell cycle and increasing the expressions of CDK2 and cyclin E1. Blocking Drp1 inactivates mitochondrial fission in cells, decreases the G1/S transition in the cell cycle, and decreases the proliferation of cells. Our study suggests that SB can be exploited as a potentially useful herbal derivative for the daily prevention of various diseases caused by impaired mitochondrial fission.
